Ortholog: multidrug efflux pump
KEGG ortholog K07788
Symbol: mdtB

[Pathways]
- Two-component system (map02020)

[Functional classification]
- KEGG Orthology (KO) > Brite Hierarchies > Protein families: signaling and cellular processes > Transporters
- Transporters > Other transporters > Electrochemical potential-driven transporters

[Genes in model organisms]
- Escherichia coli K-12 MG1655: mdtB
- Pseudomonas aeruginosa PAO1: PA2527

[Cross-references]
- COG: COG0841
- TC: 2.A.6.2

[References]
- Nagakubo S et al. The putative response regulator BaeR stimulates multidrug resistance of Escherichia coli via a novel multidrug exporter system, MdtABC. J Bacteriol 184:4161-7 (2002) doi:10.1128/JB.184.15.4161-4167.2002
